MNXR120271: reaction in the MetaNetX namespace

Reaction: pyrrothine (MNXM147605) + 3 H2O (WATER) = L-cystine (MNXM927)
Mass and charge balanced.
Compounds:
- pyrrothine (MNXM147605; metacycM:CPD-17939), C6H6N2OS2, charge 0, SMILES CN1C(=O)C(N)=C2SSC=C21
- H2O (WATER; mnx:WATER), H2O, charge 0, SMILES [H]O[H]
- L-cystine (MNXM927; chebi:35491), C6H12N2O4S2, charge 0, SMILES [NH3+][C@@H](CSSC[C@H]([NH3+])C(=O)[O-])C(=O)[O-]

The same reaction in each source database:
- MetaCyc RXN-16657: cystine => pyrrothine + 3 H2O
- ModelSEED rxn45919: Cystine = 3 H2O + pyrrothine
